# Putative type II secretion system protein G (gspG, b3328, UniProt P41442)

Organism: Escherichia coli K-12 MG1655
General function: protein secretion by the type II secretion system
Specific function: Involved in a type II secretion system (T2SS, formerly general secretion pathway, GSP) for the export of proteins.

## Pathways
Operon: General Secretory pathway (PW000992)

## Gene Ontology
Function: protein secretion by the type II secretion system; protein transporter activity; type II protein secretion system complex